(4Z,10Z,14E)-8,12-bis(2-carboxyethyl)-3,7,13,18-tetramethyl-1,2,17-trivinyl-23,24-dihydrobilin (cpd31533) in ModelSEED biochemistry

formula C35H37N4O4, charge -1, mass 576.694; SMILES C=CC1=[NH+]/C(=C/c2[nH]c(/C=c3/[nH]/c(=C/c4[nH]cc(C=C)c4C)c(C)c3CCC(=O)[O-])c(CCC(=O)[O-])c2C)C(C=C)=C1C; InChIKey LNLKRZRJLBQVMC-PTDANVBZSA-M

Synonyms: anaerobilin

MetaCyc CPD-19710

Formed in:
- 2 S-Adenosyl-L-methionine + Heme + 5 H+ + 2 Reduced-flavodoxins <=> S-Adenosyl-homocysteine + L-Methionine + 5'-Deoxyadenosine + Fe+2 + 2 Oxidized-flavodoxins + (4Z,10Z,14E)-8,12-bis(2-carboxyethyl)-3,7,13,18-tetramethyl-1,2,17-trivinyl-23,24-dihydrobilin (rxn41383, EC 2.1.1.342)
- NADP + delta-anaerubin <=> NADPH + H+ + (4Z,10Z,14E)-8,12-bis(2-carboxyethyl)-3,7,13,18-tetramethyl-1,2,17-trivinyl-23,24-dihydrobilin (rxn44118, EC 1.3.1.M12)
- NADP + beta-anaerubin <=> NADPH + H+ + (4Z,10Z,14E)-8,12-bis(2-carboxyethyl)-3,7,13,18-tetramethyl-1,2,17-trivinyl-23,24-dihydrobilin (rxn48412)